Relations of Homo sapiens VASH2 in Comparative Toxicogenomics Database, through Pathway Commons
Gene-to-gene relations here were derived automatically, often by joining two papers through a shared chemical. They need not mean that one gene acts on the other.

VASH2 has its expression controlled by NOG [PMID 27188386]; TGFB1 [PMID 30165855].
VASH2 has its state changed by AQP7 [PMID 11972053, 32406909]; AQP9 [PMID 11972053, 19341753, 32406909]; AS3MT [PMID 28537708, 32406909]; CTSL [PMID 23968587, 32406909]; GSTO1 [PMID 16930657, 32406909]; PNP [PMID 12928150, 19248796, 32406909]; SLCO1B1 [PMID 16479312, 32406909].
VASH2 is affected by 17beta-estradiol [PMID 30165855]; 4,4'-sulfonyldiphenol [PMID 31601247]; Copper [PMID 20971185]; N(alpha)-methyl-L-tryptophan [PMID 31054353]; S-(1,2-dichlorovinyl)-L-cysteine [PMID 35811015]; Zinc deficiency [PMID 18356318]; arsenite(3-) [PMID 32406909]; atrazine [PMID 22378314, 36841081]; belinostat [PMID 26272509, 27188386]; benzo[a]pyrene [PMID 27901495, 30157460, 32234424]; bisphenol A [PMID 27685785, 30816183, 34947998]; butanal [PMID 26079696]; carbamazepine [PMID 25979313]; dexamethasone [PMID 25047013]; diallyl disulfide [PMID 36758788]; disodium selenite [PMID 18175754]; dorsomorphin [PMID 27188386]; entinostat [PMID 26272509, 27188386]; lipopolysaccharide [PMID 35811015]; panobinostat [PMID 26272509, 27188386]; silicon dioxide [PMID 25895662]; sulforaphane [PMID 31838189]; trichostatin A [PMID 24935251, 26272509, 27188386]; urethane [PMID 28818685]; valproic acid [PMID 17292431, 23179753, 24383497, 24935251, 25979313, 26272509 and 1 more].
VASH2 is affected by vorinostat [PMID 26272509, 27188386].
VASH2 is in a complex with G3BP1.